Arabidopsis thaliana: enzymatic reactions outside pathways, EC 1.17

Source: AraCyc

Reactions:
- a ribonucleoside triphosphate + a reduced thioredoxin => a 2'-deoxyribonucleoside 5'-triphosphate + an oxidized thioredoxin + H2O (EC 1.17.4.2; 1.17.4.2-RXN)
   enzyme: ribonucleoside-triphosphate reductase, encoded by AT3G23580.1, AT3G27060.1; evidence: computational
- dTDP-4-dehydro-2,6-dideoxy-α-D-allose + NAD(P)+ <=> dTDP-2,6-dideoxy-D-glycero-hex-2-enos-4-ulose + NAD(P)H + 2 H+ (EC 1.17.1; RXN-12940)
   enzyme: dTDP-(2R,6S)-6-hydroxy-2-methyl-3-oxo-3,6-dihydro-2H-pyran-4-olate 3-ketoreductase (dTDP-4-dehydro-2,6-dideoxy-α-D-allose-forming), encoded by AT1G04420.1; evidence: computational
- a reduced thioredoxin + a ribonucleoside diphosphate => an oxidized thioredoxin + H2O + a 2'-deoxyribonucleoside 5'-diphosphate (EC 1.17.4.1; RIBONUCLEOSIDE-DIP-REDUCTI-RXN)
   enzyme: ribonucleoside-diphosphate reductase, encoded by AT3G27060.1; evidence: computational
   enzyme: ribonucleoside-diphosphate reductase, encoded by AT3G23580.1 + AT2G21790.1; cofactors: binuclear non-heme iron cluster; evidence: computational, experimental, PMID 10542051, 17346262, 7821432
